benzoate biosynthesis I (CoA-dependent, β-oxidative)

Organism: Arabidopsis thaliana
Source: AraCyc 15.0

Reactions in order:
[trans-cinnamoyl-CoA biosynthesis]
1. L-phenylalanine => trans-cinnamate + ammonium (EC 4.3.1.25, 4.3.1.24; PHENYLALANINE-AMMONIA-LYASE-RXN)
   enzyme: phenylalanine ammonia-lyase, encoded by PAL4 (AT3G10340.1); evidence: computational
   enzyme: phenylalanine ammonia-lyase, encoded by PAL3 (AT5G04230.2); evidence: computational, PMID 7888622
   enzyme: phenylalanine ammonia lyase, encoded by PAL1 (AT2G37040.1); cofactors: 3,5-dihydro-5-methylidene-4H-imidazol-4-one; evidence: experimental
   enzyme: phenylalanine ammonia-lyase, encoded by PAL2 (AT3G53260.1); evidence: author statement, computational, PMID 7888622
   enzyme: phenylalanine ammonia lyase, encoded by PAL2 (AT3G53260.1); evidence: computational
2. trans-cinnamate + coenzyme A + ATP => (E)-cinnamoyl-CoA + AMP + diphosphate (EC 6.2.1; RXN-2001)
   enzyme: AT1G21530, encoded by AT1G21530.2; evidence: computational
   enzyme: AT1G75960, encoded by AT1G75960.1; evidence: computational
   enzyme: AT2G17650, encoded by AT2G17650.1; evidence: computational
   enzyme: AT5G16370, encoded by AT5G16370.1; evidence: computational
   enzyme: AT5G16340, encoded by AT5G16340.1; evidence: computational
   enzyme: AT1G77240.1, encoded by AT1G77240.1; evidence: computational
   enzyme: AT1G76290, encoded by AT1G76290.1; evidence: computational
   enzyme: AT1G21540, encoded by AT1G21540.1; evidence: computational
3. (E)-cinnamoyl-CoA + H2O => 3-hydroxy-3-phenylpropanoyl-CoA (EC 4.2.1; RXN-2002)
   no enzyme is linked to this step in the database
4. 3-hydroxy-3-phenylpropanoyl-CoA + NADP+ => 3-oxo-3-phenylpropanoyl-CoA + H+ + NADPH (EC 1.1.1.35; RXN-2003)
   no enzyme is linked to this step in the database
5. 3-oxo-3-phenylpropanoyl-CoA + coenzyme A => benzoyl-CoA + acetyl-CoA (EC 2.3.1.16; RXN-2006)
   no enzyme is linked to this step in the database
6. benzyl alcohol + benzoyl-CoA => benzylbenzoate + coenzyme A (EC 2.3.1.196; RXN-6724)
   no enzyme is linked to this step in the database
   follows step 9
7. benzylbenzoate + H2O => H+ + benzoate + benzyl alcohol (RXN-11272)
   no enzyme is linked to this step in the database
8. benzoyl-CoA + H2O => H+ + benzoate + coenzyme A (RXN-2005)
   enzyme: benzoyl-CoA hydrolase, encoded by DHNAT2 (AT5G48950.1); located in peroxisome; evidence: experimental, PMID 22372525. Note: The activity of DHNAT2 with benzoyl-CoA is an order of magnitude lower than its rate of activity with DHNA-CoA based on in vitro assays using recombinant enzyme [PMID 22372525].  In an in vitro assay performed with 90 µM benzoyl-CoA, DHNAT2 has a specific activity of 15.1 +/- 4.7 µmol h^-1 mg^-1 protein [PMID 22372525].
   follows step 9, 5
9. benzoate + coenzyme A + ATP => benzoyl-CoA + diphosphate + AMP (EC 6.2.1.25; BENZOATE--COA-LIGASE-RXN)
   enzyme: benzoate-CoA ligase, encoded by AT1G68270.1, AT1G65890.1; evidence: computational
   enzyme: benzoate-CoA ligase, encoded by AT1G65880.1; evidence: experimental, PMID 17651367
   follows step 7

Genes (54): PAL4, PAL3, PAL1, PAL2, AT1G21530, AT1G75960, AT2G17650, AAE5, AT5G16340, AAE2, AT1G76290, AT1G21540, DHNAT2, AT1G68270, BZO1, AAE12, MES17, MES15, MES11, GLIP2, AT5G06570, AT5G53050, AT1G53970, AT1G68620, GLIP1, GID1C, AT1G49650, GLIP3, AT2G45600, AT1G49640, AT1G47480, GLIP4, GID1A, CXE17, GLIP5, GID1B, AT2G03550, AT1G19190, CXE13, SOBER1, AT2G45610, AT3G48080, EDS1, AT3G27320, AT2G36325, CXE16, AT5G19630, AT4G22305, PAD4, CXE20, CXE18, CXE12, CXE5, SAG101

Identifier: PWY-6443
Synonyms: benzoic acid biosynthesis
Pathway class: Benzoate Biosynthesis
Sub-pathways: trans-cinnamoyl-CoA biosynthesis
Linked pathways: L-phenylalanine -> L-phenylalanine biosynthesis II

Summary:
General Background

Benzoic acid, derived from phenylalanine, is a precuror to several important benzenoid compounds, including floral scent constituents, such as phenylethylbenzoate, benzylbenzoate methyl benzoate [PMID 15286288, 12884048, 12226525, 12361714]; the defense signaling compounds salicylic acid (SA) and its derivatives [PMID 19400653, 19820324], and a number of pharmacologically active compounds, such as taxol [PMID 11095755] (rev in [PMID 16600669]). An important step in the creation of benzoic acid is the cleavage of two carbon atoms from the 3-carbon side-chain present on trans-cinnamic acid. At least three different chain-shortening routes have been proposed in plants [PMID 15286288] and there is evidence that a subset of the different pathways may operate in individual species, and may differentially contribute to benzoic acid biosynthesis within each species. For example, Petunia x hybrida has at least two pathways present (this pathway and benzoate biosynthesis II (CoA-independent, non-β-oxidative)), whereas cucumber (Cucumis sativus) and Nicotiana attenuata seem to lack the benzoate biosynthesis II (CoA-independent, non-β-oxidative) variant [PMID 11219576] and Hypericum androsaemum relies on a third pathway (benzoate biosynthesis III (CoA-dependent, non-β-oxidative)) that incorporates elements of the other two variants. 

A greater understanding of the metabolic pathways involved in benzoic acid biosynthesis may contribute to genetic engineering efforts aimed at altering floral scents, modifying SA-based defense responses, and increasing the production of pharmaceutically important compounds [PMID 17234289, 17511599].

Although benzoate biosynthesis has been primarily studied in plants, there is evidence that Streptomyces maritimus bacteria make benzoyl-CoA using the early steps in the benzoate biosynthesis I (CoA-dependent, β-oxidative) pathway [PMID 12502351].

About This Pathway

Following the initial activation of trans-cinnamic acid with CoA, the next three steps of this pathway are expected to share similarities with the β-oxidation process involved in fatty acid metabolism. These reactions, from (E)-cinnamoyl-CoA to benzoyl-CoA will likely require the sequential activities of an enoyl-CoA hydratase, a dehydrogenase, and a thiolase [PMID 15286288]. 

Benzoyl-CoA can then be used to produce benzoate through at least two different routes. In petunia, the BPBT enzyme that catalyzes the formation of the volatile intermediate benzylbenzoate has been characterized [PMID 17194766, 15286288]. Benzylbenzoate can be used to produce benzoate through the activity of an esterase. Alternatively, a thioesterase may perform the conversion from benzoyl-CoA to benzoate in one step. 

Although many of the enzymes that are predicted to participate in this pathway have not yet been cloned or characterized in plants, radiotracer studies provide strong evidence for some of the early [PMID 11219576] and later steps in the pathway [PMID 11219576, 19659733]. The identification of two enzymes from petunia that work late in the pathway provide additional support [PMID 15286288, 19659733].

Given the importance of the many compounds that can be derived from benzoic acid, it is not surprising that the biosynthesis of benzoate is regulated [PMID 11219576], for example, by changes in the level of transcript expression for the BPBT and KAT1 enzymes [PMID 15286288, 19659733].
